One subsystem of OptFlux repository model iBif452, a genome-scale metabolic model of an organism that the file does not name: 17 reactions and 14 genes.

1. acetylornithine transaminase, EC 2.6.1.11
   2-Oxoglutarate_C5H6O5 + N2-Acetyl-L-ornithine_C7H14N2O3 <=> L-Glutamate_C5H9NO4 + N-Acetyl-L-glutamate 5-semialdehyde_C7H11NO4  (cytosol)
   Genes: BIFADO_01954

2. N-acetylglutamate synthase, EC 2.3.1.1
   Acetyl-CoA_C23H38N7O17P3S + L-Glutamate_C5H9NO4 => H+ + Coenzyme A_C21H36N7O16P3S + N-Acetyl-L-Glutamate_C7H11NO5  (cytosol)
   Genes: BIFADO_01956

3. Succinylornithine transaminase, EC 2.3.1.35
   L-Glutamate_C5H9NO4 + N2-Acetyl-L-ornithine_C7H14N2O3 <=> Ornithine_C5H12N2O2 + N-Acetyl-L-Glutamate_C7H11NO5  (cytosol)
   Genes: BIFADO_01956

4. ornithine carbamoyltransferase, EC 2.1.3.3
   Carbamoyl phosphate_CH4NO5P + Ornithine_C5H12N2O2 <=> H+ + Phosphate_H3O4P + L-Citrulline_C6H13N3O3  (cytosol)
   Genes: BIFADO_01953

5. argininosuccinate synthase, EC 6.3.4.5
   ATP_C10H16N5O13P3 + L-Aspartate_C4H7NO4 + L-Citrulline_C6H13N3O3 => H+ + Diphosphate_H4O7P2 + AMP_C10H14N5O7P + N(omega)-(L-Arginino)succinate_C10H18N4O6  (cytosol)
   Genes: BIFADO_01951

6. argininosuccinate lyase, EC 4.3.2.1
   N(omega)-(L-Arginino)succinate_C10H18N4O6 <=> L-Arginine_C6H14N4O2 + Fumarate_C4H4O4  (cytosol)
   Genes: BIFADO_01950

7. N-acetyl-g-glutamyl-phosphate reductase, EC 1.2.1.38
   Phosphate_H3O4P + NADP+_C21H28N7O17P3 + N-Acetyl-L-glutamate 5-semialdehyde_C7H11NO4 <=> H+ + NADPH_C21H30N7O17P3 + N-Acetyl-L-glutamyl 5-phosphate_C7H12NO8P  (cytosol)
   Genes: BIFADO_01957

8. glutamate-5-semialdehyde dehydrogenase, EC 1.2.1.41
   H+ + NADPH_C21H30N7O17P3 + L-Glutamate 5-phosphate_C5H10NO7P => Phosphate_H3O4P + NADP+_C21H28N7O17P3 + L-Glutamate 5-semialdehyde_C5H9NO3  (cytosol)
   Genes: BIFADO_01901

9. L-glutamate 5-semialdehyde dehydratase (spontaneous)
   L-Glutamate 5-semialdehyde_C5H9NO3 => H+ + H2O_H2O + 1-Pyrroline-5-carboxylate_C5H7NO2  (cytosol)

10. pyrroline-5-carboxylate reductase, EC 1.5.1.2
   2 H+ + NADPH_C21H30N7O17P3 + 1-Pyrroline-5-carboxylate_C5H7NO2 => L-Proline_C5H9NO2 + NADP+_C21H28N7O17P3  (cytosol)
   Genes: BIFADO_00930

11. aminopeptidase (pro-gly)
   H2O_H2O + L-Prolinylglycine_C7H12N2O3 => L-Proline_C5H9NO2 + Glycine_C2H5NO2  (cytosol)
   Genes: BIFADO_01783

12. carbamoyl-phosphate synthase (glutamine-hydrolysing), EC 6.3.5.5
   2 ATP_C10H16N5O13P3 + H2O_H2O + L-Glutamine_C5H10N2O3 + Bicarbonate_CH2O3 => 2 ADP_C10H15N5O10P2 + 2 H+ + Phosphate_H3O4P + L-Glutamate_C5H9NO4 + Carbamoyl phosphate_CH4NO5P  (cytosol)
   Genes: BIFADO_00848 and BIFADO_00849

13. glutamate 5-kinase, EC 2.7.2.11
   ATP_C10H16N5O13P3 + L-Glutamate_C5H9NO4 => ADP_C10H15N5O10P2 + L-Glutamate 5-phosphate_C5H10NO7P  (cytosol)
   Genes: BIFADO_00475

14. 4-hydroxyglutamate transaminase
   2-Oxoglutarate_C5H6O5 + Erythro-4-hydroxy-L-Glutamate_C5H9NO5 <=> L-Glutamate_C5H9NO4 + D-4-hydroxy-2-Oxoglutarate_C5H6O6  (cytosol)
   Genes: BIFADO_00411

15. Pyrroline-5-carboxylate reductase, EC 1.5.1.2
   NADPH_C21H30N7O17P3 + L-1-pyrroline-3-hydroxy-5-carboxylate_C5H7NO3 => NADP+_C21H28N7O17P3 + trans-4-hydroxy-L-proline_C5H9NO3  (cytosol)
   Genes: BIFADO_00930

16. acetylglutamate kinase, EC 2.7.2.8
   ATP_C10H16N5O13P3 + N-Acetyl-L-Glutamate_C7H11NO5 => ADP_C10H15N5O10P2 + N-Acetyl-L-glutamyl 5-phosphate_C7H12NO8P  (cytosol)
   Genes: BIFADO_01955

17. Pyrroline-5-carboxylate reductase, EC 1.5.1.2
   NADH_C21H29N7O14P2 + L-1-pyrroline-3-hydroxy-5-carboxylate_C5H7NO3 => NAD+_C21H27N7O14P2 + trans-4-hydroxy-L-proline_C5H9NO3  (cytosol)
   Genes: BIFADO_00930

Subsystem: Arginine and Proline